Reaction: L-aspartate-4-semialdehyde:NADP+ oxidoreductase (phosphorylating)
KEGG reaction R02291

## Equation
L-Aspartate 4-semialdehyde + Orthophosphate + NADP+ <=> 4-Phospho-L-aspartate + NADPH + H+

## Compounds
- NADPH (C00005, C21H30N7O17P3)
- NADP+ (C00006, C21H29N7O17P3)
- Orthophosphate (C00009, H3PO4)
- H+ (C00080, H)
- L-Aspartate 4-semialdehyde (C00441, C4H7NO3)
- 4-Phospho-L-aspartate (C03082, C4H8NO7P)

## Substrate-product pairs
- NADPH / NADP+ (RC00001)
- L-Aspartate 4-semialdehyde / 4-Phospho-L-aspartate (RC00684)

## Pathways
- Glycine, serine and threonine metabolism (map00260)
- Cysteine and methionine metabolism (map00270)
- Lysine biosynthesis (map00300)
- Metabolic pathways (map01100)
- Biosynthesis of secondary metabolites (map01110)
- Microbial metabolism in diverse environments (map01120)
- 2-Oxocarboxylic acid metabolism (map01210)
- Biosynthesis of amino acids (map01230)

## Modules
- Lysine biosynthesis, succinyl-DAP pathway, aspartate => lysine (M00016)
- Methionine biosynthesis, aspartate => homoserine => methionine (M00017)
- Threonine biosynthesis, aspartate => homoserine => threonine (M00018)
- Ectoine biosynthesis, aspartate => ectoine (M00033)
- Lysine biosynthesis, acetyl-DAP pathway, aspartate => lysine (M00525)
- Lysine biosynthesis, DAP dehydrogenase pathway, aspartate => lysine (M00526)
- Lysine biosynthesis, DAP aminotransferase pathway, aspartate => lysine (M00527)

## Enzymes
- aspartate-semialdehyde dehydrogenase (EC 1.2.1.11)

## Orthologs
- aspartate-semialdehyde dehydrogenase (asd, K00133): budding yeast HOM2; Arabidopsis AT1G14810; E. coli asd

## Cross-references
- RHEA: 24287
